Candidate Homo sapiens genes, from OCR of the figure and alias matching: CD4, CD40, ICOS, BCR, TLR7, ELL

Caption: Pathways to B cell memory. Naïve B cells become activated by direct recognition of antigens expressed on the surface of the pathogen. Top panel: Follicular (FO) naïve B cells become activated within the lymph node through a T cell-dependent pathway. CD4+ T cells become activated by recognizing viral peptides processed by FO dendritic cells and presented on their surface by MHC-II molecules. After becoming activated, both CD4+ T cells and B cells, travel to the T-B border in the lymph node, where they interact. Three outcomes can follow this interaction. (i) A germinal center (GC) is formed, CD4+ T cells polarize into T follicular helper (Tfh) cells and FO B cells differentiate into GC B cells. In the GC, B cells undergo rapid proliferation and somatic hypermutation of the Ig V regions in their B cell receptors (BCR), due to their interaction with Tfh cells through CD40-CD40L, PD1-PD-L1/L2, ICOS-ICOSL among others and the secretion of cytokines such as IL-4 and IL-21, affinity maturation takes place and those B cells that increase affinity toward their Ag are selected. Some of these B cells will also class-switch. These interactions result in the generation of IgM+ memory B cells (BMEM), IgG+/A+/E+ BMEM or IgG/A/E secreting long-lived plasma cells (LLPC) in this order in time. The later these cells are generated, the higher affinity and lesser cross-reactivity they have toward the antigen or antigen variants, respectively. (ii) Not all B cells enter the GC after interacting with their cognate activated CD4+ T cells in the T-B border, IgM+ BMEM and IgM secreting LLPCs are also generated outside of the GC, in a GC-independent (GCi) manner. (iii) Short-lived antibody secreting cells (ASC) are generated early after activation to generate a rapid response against the pathogen. These short-lived ASC will undergo apoptosis and do not contribute to the generation of B cell memory. Bottom panel: Some protein antigens provide highly repetitive antigenic structures, which induce strong BCR crosslinking. Viral single-stranded RNA (ssRNA) together with other danger signals also activate toll-like receptors such as TLR7. These strong signals are enough to activate B cells in a T cell-independent (TI) manner and generate short-lived IgM secreting ASC and IgM+ BMEM. B1b and marginal zone (MZ) B cells are activated in a TI manner and provide a faster response against the pathogen.
Paper: Recalling the Future: Immunological Memory Toward Unpredictable Influenza Viruses. Maria Auladell, et al. Front Immunol. 2019;10:1400. PMC6614380, Figure 1
Pathway figure: Pathways to B cell memory
